peptidoglycan meso-diaminopimelic acid protein amidase A
KEGG ortholog K28919
Symbol: dpaA
EC: 3.4.-.-

Genes in model organisms
- Escherichia coli K-12 MG1655: dpaA
